MNXR168047: reaction in the MetaNetX namespace

Reaction: adenosine 3',5'-bisphosphate + beta-D-3-sulfogalactosyl-(1->4)-beta-D-glucosyl-(1<->1')-N-acylsphing-4-enine = 3'-phosphoadenylyl sulfate + a beta-D-Gal-(1->4)-beta-D-Glc-(1<->1)-Cer(d18:1(4E))
Not balanced or not checked.

The same reaction in each source database:
- Rhea 41736: a beta-D-Gal-(1->4)-beta-D-Glc-(1<->1)-Cer(d18:1(4E)) + 3'-phosphoadenylyl sulfate = beta-D-3-sulfogalactosyl-(1->4)-beta-D-glucosyl-(1<->1')-N-acylsphing-4-enine + adenosine 3',5'-bisphosphate + H(+)
